Organism: Bos taurus
Type: enzyme
EC: 1.5.3.13
General function: Involved in electron carrier activity
Specific function: Flavoenzyme which catalyzes the oxidation of N(1)-acetylspermine to spermidine and is thus involved in the polyamine back-conversion. Can also oxidize N(1)-acetylspermidine to putrescine. Substrate specificity: N(1)-acetylspermine = N(1)-acetylspermidine > N(1),N(12)-diacylspermine >> spermine. Does not oxidize spermidine. Plays an important role in the regulation of polyamine intracellular concentration.

## Pathways
Amine and polyamine metabolism; Spermine metabolism

## Associated metabolites
N1-Acetylspermine; FAD; Spermidine; N1-Acetylspermidine; Putrescine

Protein: Peroxisomal N(1)-acetyl-spermine/spermidine oxidase (gene PAOX, UniProt Q865R1, BMDBP00128)